Possible Homo sapiens genes, matched automatically to the figure's text: LGR5, APC, OLFM4, STAT3, NDUFA13, CAT

Caption: Proposed model of OLFM4‐induced STAT3 activation mediated by the LGR5‐Wnt signaling pathway in HCC. Abbreviations: APC, adenomatous polyposis coli protein; β‐Cat, β‐catenin; GSK3, glycogen synthase kinase 3; TCF, T cell factor.
Paper: OLFM4 Enhances STAT3 Activation and Promotes Tumor Progression by Inhibiting GRIM19 Expression in Human Hepatocellular Carcinoma. Yosuke Ashizawa, et al. Hepatol Commun. 2019 Jul;3(7):954-970. PMC6601327, F6
Pathway figure: Proposed model of OLFM4‐induced STAT3 activation mediated by the LGR5‐Wnt signaling pathway in HCC
